Reaction: D-glucarate = H2O
Not balanced or not checked.
Compounds:
- D-glucarate (MNXM1107695; chebi:30612), C6H8O8, charge -2, SMILES O=C([O-])[C@@H](O)[C@@H](O)[C@H](O)[C@@H](O)C(=O)[O-]
- H2O (WATER; mnx:WATER), H2O, charge 0, SMILES [H]O[H]

The same reaction in each source database:
- ModelSEED: Glucarate = H2O

Names: glucarate dehydratase
EC numbers: 4.2.1.40 (glucarate dehydratase)
Source identifiers: ModelSEED rxn43403
MetaNetX MNXR185130
